Category: Channels;Glutamate;Ligand_gated_ion_channels
Organism: Homo sapiens
Source: Almen2009, classes

Members (15):
1. GRIA1, GRIA2, GRIA3, GRIA4, GRID1, GRID2, GRIK2, GRIK3, GRIK4, GRIK5, GRIN1, GRIN2A, GRIN2B, GRIN2D, GRIN3B